Network: Amplified REL to transcription
KEGG network element N00123, Homo sapiens
Type: Variant

## Definition
REL* => (CCND2,BCL2A1,BIRC3,TRAF1,BCL2L1,CD86,CD40)

## Steps
1) REL* induces expression of (CCND2,BCL2A1,BIRC3,TRAF1,BCL2L1,CD86,CD40).

## Variants
5966v1 (REL*)  REL amplification

## Genes
REL; REL proto-oncogene, NF-kB subunit (GeneID 5966)
CCND2; cyclin D2 (GeneID 894)
BCL2A1; BCL2 related protein A1 (GeneID 597)
BIRC3; baculoviral IAP repeat containing 3 (GeneID 330)
TRAF1; TNF receptor associated factor 1 (GeneID 7185)
BCL2L1; BCL2 like 1 (GeneID 598)
CD86; CD86 molecule (GeneID 942)
CD40; CD40 molecule (GeneID 958)

## Network maps
Transcription (nt06240)

## Diseases
Hodgkin lymphoma (H00007)

## References
Hinz M et al. Constitutive NF-kappaB maintains high expression of a characteristic gene network, including CD40, CD86, and a set of antiapoptotic genes in Hodgkin/Reed-Sternberg cells. Blood 97:2798-807 (2001) doi:10.1182/blood.V97.9.2798
Barth TF et al. Gains of 2p involving the REL locus correlate with nuclear c-Rel protein accumulation in neoplastic cells of classical Hodgkin lymphoma. Blood 101:3681-6 (2003) doi:10.1182/blood-2002-08-2577
